Pathway figure: Blastocyst-induced Wnt/Beta-catenin signaling in the uterus
Paper: Uterine Wnt/β-catenin signaling is required for implantation. Othman A. Mohamed, et al. Proc Natl Acad Sci U S A. 2005 Jun 14;102(24):8579-8584. PMC1150820, Fig. 5
Text mining of the figure suggests these Homo sapiens genes: WNT5A, WNT9B, WNT10A, WNT4, WNT9A, WNT3, WNT5B, WNT2, WNT8B, WNT1, WNT7B, WNT16, WNT8A, WNT2B, WNT7A, WNT6, WNT3A, WNT10B, WNT11

Caption: Model for blastocyst-induced Wnt/β-catenin signaling in the uterus. On the morning of day 4, the blastocyst emits a signal that results either directly or indirectly in the activation of the Wnt/β-catenin signaling pathway in discrete groups of cells within the circular smooth muscle, which form bands along the uterus. On late day 4 to early day 5, the blastocyst activates the Wnt/β-catenin signaling pathway in the luminal epithelium of the uterus. Activation of the Wnt/β-catenin signaling pathway results in the modulation of target genes in the uterus, which facilitates implantation.
